Ubiquinol-8 biosynthesis in Acetobacter tropicalis
Subsystem of Ankrah2021 - Genome scale metabolic model of Drosophila gut microbe Acetobacter tropicalis (BioModels MODEL2002040004), a genome-scale metabolic model of Acetobacter tropicalis. It holds 10 reactions and 11 genes.

1. Octaprenyl pyrophosphate synthase (OCTDPS), EC 2.5.1.90
   Farnesyl diphosphate + 5 Isopentenyl diphosphate -> all-trans-Octaprenyl diphosphate + 5 Diphosphate  (cytoplasm)
   Genes: AtDm6_0156 or AtDm6_3568 or AtDm6_3571

2. Hydroxybenzoate octaprenyltransferase (HBZOPT), EC 2.5.1.39
   4-Hydroxybenzoate + all-trans-Octaprenyl diphosphate -> 3-Octaprenyl-4-hydroxybenzoate + Diphosphate  (cytoplasm)
   Genes: AtDm6_2411

3. Octaprenyl-hydroxybenzoate decarboxylase (OPHBDC), EC 4.1.1.98
   3-Octaprenyl-4-hydroxybenzoate + H+ -> 2-Octaprenylphenol + CO2  (cytoplasm)

4. NOPHMO, EC 1.14.13.-
   2-Octaprenylphenol + H+ + NADPH + O2 -> 2-Octaprenyl-6-hydroxyphenol + H2O + NADP+  (cytoplasm)
   Genes: AtDm6_3312

5. 2-octaprenyl-6-hydroxyphenol methylase (OHPHM), EC 2.1.1.222
   2-Octaprenyl-6-hydroxyphenol + S-Adenosyl-L-methionine -> 2-Octaprenyl-6-methoxyphenol + S-Adenosyl-L-homocysteine + H+  (cytoplasm)
   Genes: AtDm6_2925

6. 2-octaprenyl-6-methoxyphenol hydroxylase (NADPH) (OMPHHXy), EC 1.14.13.-
   2-Octaprenyl-6-methoxyphenol + H+ + NADPH + O2 -> 2-Octaprenyl-6-methoxy-1,4-benzoquinol + H2O + NADP+  (cytoplasm)
   Genes: AtDm6_1530 or AtDm6_3597

7. 2-Octaprenyl-6-methoxy-benzoquinol methylase (OMBZLM), EC 2.1.1.201
   2-Octaprenyl-6-methoxy-1,4-benzoquinol + S-Adenosyl-L-methionine -> 2-Octaprenyl-3-methyl-6-methoxy- 1,4-benzoquinol + S-Adenosyl-L-homocysteine + H+  (cytoplasm)
   Genes: AtDm6_3047

8. 2-Octaprenyl-3-methyl-6-methoxy-1,4-benzoquinol hydroxylase (NADPHl) (OMMBLHXy), EC 1.14.13.-
   2-Octaprenyl-3-methyl-6-methoxy- 1,4-benzoquinol + H+ + NADPH + O2 -> 2-Octaprenyl-3-methyl-5-hydroxy-6-methoxy-1,4-benzoquinol + H2O + NADP+  (cytoplasm)
   Genes: AtDm6_1530 or AtDm6_3597

9. 3-Dimethylubiquinonol 3-methyltransferase (DMQMT), EC 2.1.1.64
   2-Octaprenyl-3-methyl-5-hydroxy-6-methoxy-1,4-benzoquinol + S-Adenosyl-L-methionine -> S-Adenosyl-L-homocysteine + H+ + Ubiquinol-8  (cytoplasm)
   Genes: AtDm6_2925 and AtDm6_3399

10. Chorismate pyruvate lyase (CHRPL), EC 4.1.3.40
   chorismate -> 4-Hydroxybenzoate + Pyruvate  (cytoplasm)
   Genes: AtDm6_2096

Genes: AtDm6_0156, AtDm6_3568, AtDm6_3571, AtDm6_2096, AtDm6_2411, AtDm6_3312, AtDm6_2925, AtDm6_1530, AtDm6_3597, AtDm6_3047, AtDm6_3399